Pathway: XMP biosynthesis via salvage pathway
Organism: Streptococcus uberis (strain ATCC BAA-854 / 0140J)

Class: Purine metabolism

Sub-pathway: XMP from xanthine
Step 1 of 1: Xanthine phosphoribosyltransferase, gene xpt (SUB0866), UniProt B9DS40, EC 2.4.2.22
  XMP + diphosphate = xanthine + 5-phospho-alpha-D-ribose 1-diphosphate [RHEA:10800]
  Location: Cytoplasm
  Function: Converts the preformed base xanthine, a product of nucleic acid breakdown, to xanthosine 5'-monophosphate (XMP), so it can be reused for RNA or DNA synthesis.
  Evidence for the pathway: by sequence model
